Organisms with evidence: Berberis Wilsoniae, Coptis japonica
Source: MetaCyc

Reaction steps:
1. oxygen + (S)-reticuline => H+ + hydrogen peroxide + (S)-scoulerine (EC 1.21.3.3)
   enzyme: reticuline oxidase [Papaver somniferum], encoded by BBE1 (P93479); cofactors: FAD
   enzyme: (S)-reticuline oxidase [Thalictrum flavum], encoded by BBE (Q5C9L3); cofactors: FAD
   enzyme: (S)-reticuline oxidase, gene not recorded (protein berberine bridge enzyme); cofactors: FAD; inhibited by (S)-norreticuline, jatrorrhizine, (S)-scoulerine, diethyldithiocarbamate, o-phenanthroline, (S)-coreximine, EDTA, berberine
   enzyme: (S)-reticuline oxidase [Eschscholzia californica], encoded by BBE (P30986); cofactors: FAD
2. S-adenosyl-L-methionine + (S)-scoulerine => H+ + S-adenosyl-L-homocysteine + (S)-tetrahydrocolumbamine (EC 2.1.1.117)
   enzyme: (S)-scoulerine 9-O-methyltransferase, gene not recorded; inhibited by S-adenosyl-L-homocysteine, Cu2+
   enzyme: S-adenosyl-L-methionine: (S)-scoulerine-9-O-methyltransferase, gene not recorded (protein scoulerine 9-O-methyltransferase); inhibited by berberine (uncompetitive), palmatine, Ca2+, Mn2+, Cu2+, p-chloromercuribenzoate
   enzyme: (S)-scoulerine 9-O-methyltransferase [Papaver somniferum], encoded by SOMT1 (I3V6A7)
   enzyme: (S)-scoulerine 9-O-methyltransferase [Eschscholzia californica], encoded by G3OMT (C3SBS3)
   enzyme: S-adenosyl-L-methionine: (S)-scoulerine-9-O-methyltransferase [Coptis japonica], encoded by SMT
   enzyme: S-adenosyl-L-methionine: (S)-scoulerine-9-O-methyltransferase [Papaver somniferum], encoded by SOMT1 (I3V6A7)
3. S-adenosyl-L-methionine + (S)-tetrahydrocolumbamine => H+ + S-adenosyl-L-homocysteine + (S)-tetrahydropalmatine (EC 2.1.1.89)
   enzyme: (S)-tetrahydrocolumbamine O-methyltransferase [Papaver somniferum], encoded by SOMT1 (I3V6A7)
   enzyme: S-adenosyl-L-methionine:S-tetrahydrocolumbamine O-methyltransferase, gene not recorded
   enzyme: S-adenosyl-L-methionine:S-tetrahydrocolumbamine O-methyltransferase [Coptis japonica], encoded by CoOMT
   enzyme: S-adenosyl-L-methionine:S-tetrahydrocolumbamine O-methyltransferase [Papaver somniferum], encoded by SOMT1 (I3V6A7)
4. H+ + (S)-tetrahydropalmatine + 2 oxygen => palmatine + 2 hydrogen peroxide (EC 1.3.3.8)
   enzyme: tetrahydropalmatine oxidase, gene not recorded (protein (S)-tetrahydroprotoberberine oxidase monomer)
5. (S)-tetrahydrocolumbamine + 2 oxygen + H+ => columbamine + 2 hydrogen peroxide (EC 1.3.3.8)
   enzyme: (S)-tetrahydrocolumbamine oxidase, gene not recorded (protein (S)-tetrahydroprotoberberine oxidase monomer)
   follows step 2
6. S-adenosyl-L-methionine + columbamine => H+ + S-adenosyl-L-homocysteine + palmatine (EC 2.1.1.118)
   enzyme: S-adenosyl-L-methionine:columbamine O-methyltransferase, gene not recorded
   enzyme: columbamine O-methyltransferase, gene not recorded; inhibited by S-adenosyl-L-homocysteine
   enzyme: S-adenosyl-L-methionine:columbamine O-methyltransferase [Coptis japonica], encoded by CoOMT

Genes (6): BBE1, BBE, SOMT1, G3OMT, SMT, CoOMT

The pathway described above is: palmatine biosynthesis

Identifier: PWY-5470
Pathway class: Isoquinoline and Benzylisoquinoline Alkaloid Biosynthesis
Linked pathways: (S)-tetrahydrocolumbamine -> berberine biosynthesis
Expected taxonomic range: Magnoliopsida
Expected taxonomic range: Magnoliopsida

Summary:
In addition to serving as an intermediate for the medicinal alkaloid berberine synthesis, S-tetrahydrocolumbamine can be converted to palmatine via either tetrahydropalmatine or columbamine.
